Causal activity model. Organism: Homo sapiens.

1. molecular adaptor activity, enabled by USP18 [PMID 27801882]
   input: USP20 [PMID 27801882]; STING1 [PMID 27801882]
   occurs in: cytoplasm [PMID 27801882]
   part of: antiviral innate immune response [PMID 27801882]
   directly positively regulates (+) step 2 (USP20 cysteine-type deubiquitinase activity) [PMID 27801882]

2. cysteine-type deubiquitinase activity, enabled by USP20 [PMID 19424180]
   input: STING1 [PMID 27801882]
   occurs in: cytoplasm [PMID 27801882]
   part of: antiviral innate immune response [PMID 27801882]
   directly positively regulates (+) step 3 (STING1 2',3'-cyclic GMP-AMP binding) [PMID 19424180]

3. 2',3'-cyclic GMP-AMP binding, enabled by STING1 [PMID 23747010]
   occurs in: endoplasmic reticulum membrane [PMID 19433799]
   part of: antiviral innate immune response [PMID 21074459]

Gene products: STING1, USP18, USP20

Model: USP20-mediated STING deubiquitination leading to STING stabilisation (Human)